AMP biosynthesis via de novo pathway in Laccaria bicolor (strain S238N-H82 / ATCC MYA-4686) (Bicoloured deceiver) (Laccaria laccata var. bicolor)

Class: Purine metabolism

Sub-pathway: AMP from IMP
Step 1 of 2: Adenylosuccinate synthetase 1, gene LACBIDRAFT_295311, UniProt B0DQB9, EC 6.3.4.4
  IMP + L-aspartate + GTP = N(6)-(1,2-dicarboxyethyl)-AMP + GDP + phosphate + 2 H(+) [RHEA:15753]
  Cofactors: Mg(2+)
  Location: Cytoplasm
  Evidence for the pathway: by sequence model
Step 1 of 2: Adenylosuccinate synthetase 2, gene LACBIDRAFT_333008, UniProt B0DUI8, EC 6.3.4.4
  IMP + L-aspartate + GTP = N(6)-(1,2-dicarboxyethyl)-AMP + GDP + phosphate + 2 H(+) [RHEA:15753]
  Cofactors: Mg(2+)
  Location: Cytoplasm
  Function: Plays an important role in the de novo pathway and in the salvage pathway of purine nucleotide biosynthesis. Catalyzes the first committed step in the biosynthesis of AMP from IMP (By similarity).
  Evidence for the pathway: by sequence model
